Text mining of the figure suggests these Homo sapiens genes: CHUK, IKBKB, IKBKG, IKBKE, TBK1, NFKB1, EP300, CASR, SETD2, EGLN3, HIF1A, ARNT

Caption: The inhibition of the NF-κB pathway activation by HIF. Chronic hypoxia is associated with NF-κB activation, although there are also mechanisms that silence the proinflammatory response, such as an increase in PHD3 expression, which inhibits IKK activity. Additionally, there is an HIF-1 induced increase in the expression of IκBα, an inhibitor of NF-κB. The simultaneous activation of NF-κB and HIF causes these two transcription factors to compete for the coactivator p300.
Paper: Chronic and Cycling Hypoxia: Drivers of Cancer Chronic Inflammation through HIF-1 and NF-κB Activation: A Review of the Molecular Mechanisms. Jan Korbecki, et al. Int J Mol Sci. 2021 Oct;22(19):10701. PMC8509318, F4
Pathway figure: Chronic and Cycling Hypoxia: Drivers of Cancer Chronic Inflammation through HIF-1 and NFKB Activation: A Review of the Molecular Mechanisms
